Relations of Homo sapiens PSMD9 in Comparative Toxicogenomics Database, through Pathway Commons
Gene-to-gene relations here were derived automatically, often by joining two papers through a shared chemical. They need not mean that one gene acts on the other.

PSMD9 has its state changed by AQP7 [PMID 11972053, 32406909]; AQP9 [PMID 11972053, 19341753, 32406909]; AS3MT [PMID 28537708, 32406909]; CTSL [PMID 23968587, 32406909]; GSTO1 [PMID 16930657, 32406909]; OGA; PNP [PMID 12928150, 19248796, 32406909]; SLCO1B1 [PMID 16479312, 32406909].
PSMD9 is affected by N(alpha)-methyl-L-tryptophan [PMID 31054353]; all-trans-retinoic acid [PMID 33167477]; arsenite(3-) [PMID 32406909]; atrazine [PMID 22378314]; bisphenol A [PMID 29275510, 32145629, 37567409]; copper(II) sulfate [PMID 19549813]; doxorubicin [PMID 29803840]; enzyme inhibitor [PMID 23301498]; ivermectin [PMID 32959892]; linalool [PMID 26703569]; methotrexate [PMID 24449571]; silicon dioxide [PMID 25351596]; sodium arsenite [PMID 30528433]; titanium dioxide [PMID 34973136]; valproic acid [PMID 23179753].
PSMD9 is in a complex with G3BP1.